Reaction: CMP (MNXM1103302) + a 1-acyl-2-(5Z,8Z,11Z,14Z-eicosatetraenoyl)-sn-glycero-3-phospho-(1D-myo-inositol) (MNXM146780) = myo-inositol (MNXM1105941) + a CDP-1-acyl-2-arachidonoyl-glycerol (MNXM743801)
Not balanced or not checked.
Compounds:
- CMP (MNXM1103302; chebi:60377), C9H12N3O8P, charge -2, SMILES NC1=NC(=O)N([C@@H]2O[C@H](COP(=O)([O-])[O-])[C@@H](O)[C@H]2O)C=C1
- a 1-acyl-2-(5Z,8Z,11Z,14Z-eicosatetraenoyl)-sn-glycero-3-phospho-(1D-myo-inositol) (MNXM146780; chebi:75243), C30H47O13P*, charge -1, SMILES [*]C(=O)OC[C@H](COP(=O)([O-])O[C@@H]1[C@H](O)[C@H](O)[C@@H](O)[C@H](O)[C@H]1O)OC(=O)CCC/C=C\C/C=C\C/C=C\C/C=C\CCCCC
- myo-inositol (MNXM1105941; chebi:17268), C6H12O6, charge 0, SMILES O[C@H]1[C@H](O)[C@@H](O)[C@H](O)[C@@H](O)[C@H]1O
- a CDP-1-acyl-2-arachidonoyl-glycerol (MNXM743801; metacycM:CDP-1-Acyl-2-Arachidonoyl-Glycerols), C33H48N3O15P2*, charge -2, SMILES [*]C(=O)OC[C@H](COP(=O)([O-])OP(=O)([O-])OC[C@H]1O[C@@H](N2C=CC(N)=NC2=O)[C@H](O)[C@@H]1O)OC(=O)CCC/C=C\C/C=C\C/C=C\C/C=C\CCCCC

The same reaction in each source database:
- MetaCyc: a CDP-1-acyl-2-arachidonoyl-glycerol + myo-inositol => a 1-acyl-2-arachidonoyl-phosphatidylinositol + CMP + H+

Names: CDP-diacylglycerol--inositol 3-phosphatidyltransferase
EC numbers: 2.7.8.11 (CDP-diacylglycerol--inositol 3-phosphatidyltransferase)
Source identifiers: MetaCyc RXN-20525
MetaNetX MNXR164880
